TXNIP interaction with the Her-1/2 pathway contributes to overall survival in breast cancer
TXNIP interaction with the Her-1/2 pathway contributes to overall survival in breast cancer. Weiwei Nie, et al. Oncotarget. 2015 Feb;6(5):3003-3012. PMC4413633, F4

. Schematic model demonstrating the critical role of TXNIP and p27 in Her-1/2 mediated cell proliferation in breast cancer cell.

Possible Homo sapiens genes, matched automatically to the figure's text: EGFR, ERBB2, TXNIP, IFI27, PSMD9, ZNRD2, DCTN6, TMED7, H3P23
